Nck1 (MGI:MGI:109601)
Organism: Mus musculus
Type: Gene Ontology causal activity model

Annotated activities:
- Nck1 has ephrin receptor binding; input Epha3 [PMID 19505147]
- Nck1 acts causally upstream of or within lamellipodium assembly [PMID 12808099]
- Nck1 acts causally upstream of or within substrate-dependent cell migration, cell extension [PMID 19414610]
- Nck1 acts causally upstream of or within response to other organism [PMID 22966049]
- Nck1 acts causally upstream of or within regulation of cell migration [PMID 19505147]
- Nck1 acts causally upstream of or within positive regulation of neuron projection development [PMID 19505147]
- Nck1 acts causally upstream of or within positive regulation of actin filament polymerization [PMID 17923684]
- Nck1 acts causally upstream of or within actin filament organization [PMID 12637565]
- Nck1 acts causally upstream of or within ephrin receptor signaling pathway [PMID 19505147]
- Nck1 acts causally upstream of or within cell migration [PMID 12637565]
- Nck1 has protein binding; input Pak1 [PMID 14580336]
- Nck1 has protein domain specific binding; input Sh3bp2 [PMID 8438166]
Other statements:
- Nck1 (located in cell-cell junction) [PMID 23793062]
- Nck1 (located in vesicle membrane) [PMID 12147689]